# ICAM1
Type: protein
Organism: Homo sapiens
Identifier: P05362
Protein name: Intercellular adhesion molecule 1

Curated causal relations that act on it:
1. AL/b2 integrin (complex: ITGB2, ITGAL) up-regulates the activity of ICAM1 by binding.
  Evidence (PMID 12808052; Mus musculus, pro-B-lymphocyte): The critical cytoplasmic regions of the alphaL/beta2 integrin in Rap1-induced adhesion and migration Rap1 is a potent inside-out signal that increases LFA-1 adhesive activity.
2. ITGAL (Integrin alpha-L) up-regulates ICAM1 by binding.
  Evidence (PMID 23994464; Homo sapiens, neutrophil): This leads to further neutrophil-endothelial cell interactions through the binding of LFA-1 to its endothelial counterreceptor ICAM-1 during the slow rolling phase
3. ITGAM (Integrin alpha-M) up-regulates ICAM1 by binding.
  Evidence (PMID 23994464; Homo sapiens): Before leaving the vessel lumen, neutrophils crawl on the endothelium, primarily using cell surface Mac-1 integrins binding to endothelial ICAM-1.
4. TWIST1 (Twist-related protein 1) increases the expression of ICAM1 by transcriptional regulation (indirect).
  Evidence (PMID 17487558; Homo sapiens, HEY cell): Immunoblot analysis showed that HEY/si-TWIST cells exhibited decreased expression levels of CD29, CD44 and CD54 compared to those of HEY/si-scrambled cells
5. TWIST2 (Twist-related protein 2) increases the expression of ICAM1 by transcriptional regulation (indirect).
  Evidence (PMID 17487558; Homo sapiens, HEY cell): Immunoblot analysis showed that HEY/si-TWIST cells exhibited decreased expression levels of CD29, CD44 and CD54 compared to those of HEY/si-scrambled cells
6. ERG (Transcriptional regulator ERG) represses the expression of ICAM1 by transcriptional regulation (indirect).
  Evidence (PMID 22235125; Homo sapiens): It has been shown that ERG is a positive regulator of several EC-restricted genes including VE-cadherin, endoglin, and von Willebrand factor, and a negative regulator of other genes such as interleukin (IL)-8 and intercellular adhesion molecule (ICAM)-1.
7. FEV (Protein FEV) represses the expression of ICAM1 by transcriptional regulation (indirect).
  Evidence (PMID 12761502; Homo sapiens): Fev acts as a transcriptional repressor through its dna-binding ets domain and alanine-rich domain. / we show here that fev dramatically represses both basal and ectopically ets-activated transcription driven by the icam-1 promoter, and that the effect is dose dependent.
8. MARCHF9 (E3 ubiquitin-protein ligase MARCHF9) destabilizes ICAM1 by ubiquitination.
  Evidence (PMID 17174307; Homo sapiens): MARCH-IX expression causes ubiquitination and downregulation of ICAM-1 and a short alternative transcript of MARCH-IX lacking the RING-CH domain, termed MARCH-IX RINGless, is shown to act as a positive regulator of MARCH-IX activity. MARCH-IX mediates ubiquitination and downregulation of ICAM-1.